Drug: Laninamivir octanoate hydrate (JAN)
KEGG drug D09547

## Properties
Formula: C21H36N4O8. H2O
Exact mass: 490.2639
Mol weight: 490.55

## Efficacy
Antiviral, Neuraminidase inhibitor

## Targets
Influenza A/B virus neuraminidase

## Pathways of the targets
Viral genome structure (ko03230)
Influenza A (ko05164)

## Class
Antiviral
DG03029  Anti-influenza virus agent
DG02842  Neuraminidase inhibitor

## Classification
Anatomical Therapeutic Chemical (ATC) classification > J ANTIINFECTIVES FOR SYSTEMIC USE > J05 ANTIVIRALS FOR SYSTEMIC USE > J05A DIRECT ACTING ANTIVIRALS > J05AH Neuraminidase inhibitors > J05AH04 Laninamivir
Therapeutic category of drugs in Japan > 6  Agents against pathologic organisms and parasites > 62  Chemotherapeutics > 625  Antivirals > 6250  Antivirals
Drug groups > Antiviral > DG03029  Anti-influenza virus agent > DG02842  Neuraminidase inhibitor > DG01201  Laninamivir
Drug classes > Antiviral > DG03029  Anti-influenza virus agent
Antimicrobials > Antivirals > Virus release inhibitor > Neuraminidase inhibitor
Antimicrobials abbreviations > Antivirals > Virus release inhibitor > Neuraminidase inhibitor
New drug approvals in Japan [br08318.html] > Drugs with new active ingredients
New drug approvals in the USA, Europe and Japan [br08328.html] > Approval dates by FDA, EMA and PMDA
Prodrugs [br08324.html]

## Comment
Therapeutic category: 6250
ATC code: J05AH04
Chemical structure group: DG01201
Product (DG01201): D09547<JP>

## Cross-references
PubChem: 96026227
LigandBox: D09547
